Regulon: CelR regulon
Species: Arthrobacter aurescens TC1
Database: RegPrecise 3
Biological process: Cellobiose utilization
Effector: Cellobiose
Regulator family: LacI
Regulator locus tag: AAur_0084
Regulog: CelR - Micrococcineae
Regulator type: Transcription factor
Size: 5 genes in 1 operons
Method: comparative genomics reconstruction; positions are relative to the first gene's start codon

Regulated operons:
Operon cebE-cebF-cebG-bglC-celR
  Sites: GTCAGAGAGCGCTCTCTTGA at -115 (score 4.6); CTCAGAGAGCGCTCTCTCGC at -59 (score 4.9)
  cebE (AAur_0088): Cellobiose specific ABC transporter, substrate-binding protein
  cebF (AAur_0087): Cellobiose specific ABC transporter, permease protein 1
  cebG (AAur_0086): Cellobiose specific ABC transporter, permease protein 2
  bglC (AAur_0085): Beta-glucosidase (EC 3.2.1.21)
  celR (AAur_0084): Cellobiose utilization transcriptional regulator CelR, LacI family
